cyclopropane fatty acyl phospholipid synthase (Cyclopropane-fatty-acyl-phospholipid synthase, cfa, UniProt P0A9H7)

Organism: Escherichia coli K-12
EC: 2.1.1.79
Copies in the complex: 2

Reactions catalysed:
a [phospholipid] olefinic fatty acid + S-Adenosylmethionine => a [phospholipid] cyclopropane fatty acid + S-Adenosylhomocysteine + Hydrogen Ion

Function:
Involved in lipid biosynthetic process. Transfers a methylene group from S-adenosyl-L-methionine to the cis double bond of an unsaturated fatty acid chain resulting in the replacement of the double bond with a methylene bridge.